poa (ZFIN:ZDB-GENE-070117-2249)
Organism: Danio rerio
Type: Gene Ontology causal activity model

Annotated activities:
- ZDB-GENE-070117-2249 acts causally upstream of or within detection of light stimulus involved in visual perception [PMID 9667001]